TSC1: pathway-derived functional interactions
Reactome functional interaction network. Organism: Homo sapiens.

TSC1 acts on [activation, catalysis] RHEB.
TSC1 acts on [activation] DEPTOR, LAMTOR1, LAMTOR2, LAMTOR3, LAMTOR4, LAMTOR5, MAPKAP1, MLST8, MTOR, PRR5, RICTOR, RPTOR, RRAGA, RRAGB, RRAGC, RRAGD, SLC38A9.
TSC1 is acted on by [activation, catalysis] AKT1.
TSC1 is acted on by [activation, same reaction] MAPK3.
TSC1 is acted on by [activation] GSK3B, MAPK1, RPS6KA1.
TSC1 is acted on by [catalysis] AKT2, PRKAA1, PRKAA2, PRKAB1, PRKAB2, PRKAG1, PRKAG2, PRKAG3.
TSC1 is acted on by [expression control] TAF1, YY1.
TSC1 is functionally linked, without direction, to [same complex, shared input] IKBKB, TBC1D7, TSC2.
TSC1 is functionally linked, without direction, to [same complex] SFN, YWHAB, YWHAE, YWHAG, YWHAH, YWHAQ, YWHAZ.
TSC1 is functionally linked, without direction, to [shared input] DDIT4.